Olfr192 (MGI:MGI:3030026)
GO-CAM causal activity model. Organism: Mus musculus.

Annotated activities:
- Or5h24-ps1 acts causally upstream of or within G protein-coupled receptor signaling pathway [sequence alignment: PMID 14611657]
- Or5h24-ps1 acts causally upstream of or within sensory perception of smell [sequence alignment: PMID 14611657]
- Or5h24-ps1 has olfactory receptor activity [sequence alignment: PMID 14611657]
Other statements:
- Or5h24-ps1 (located in membrane) [sequence alignment: PMID 14611657]